Predicted human protein complexes, hu.MAP 2.0, confidence level 4 of 5 (1 is the highest)

Complex 03304: KCTD17, FAM89A, THAP9
Complex 03306: RNASE7, DPPA4, SNX9
Complex 03309: VANGL2, GPR156, VANGL1, PHTF1, TIFA
Complex 03312: SLC18A1, CLN8
Complex 03323: CLEC16A, RAB39B, WHAMM
Complex 03325: ZNF76, GRHL1, GRHL2
Complex 03326: ZC2HC1A, CASTOR2, CASTOR1, WDR24, MIOS
Complex 03327: COX17, DSTN, PIN1, HAAO
Complex 03328: METAP1D, LRRC56, XAGE3
Complex 03329: GATAD1, PHF12, KDM5A, SIN3B, EMSY
Complex 03331: ACSL5, RALB, TPP2, DOK3, PGK2
Complex 03334: CNRIP1, NOL11, WDR43, UTP15, WDR75, UTP4
Complex 03336: TPD52, CAPN6, SYNE2, BAZ1A, RCN2
Complex 03337: APOBEC3F, RBMXL1, APOBEC3D
Complex 03341: COX7A2L, MT-CYB, UQCRC1, UQCRQ, UQCRB
Complex 03342: TSEN15, GREB1L, TSEN34, TSEN54, TSEN2
Complex 03347: UTP14C, PNO1, NOB1
Complex 03349: TMEM109, TMEM43, BCAP31, RER1
Complex 03351: ZNF232, SCAND3
Complex 03354: PPP1R12B, EEF2K, AGAP3, FKBP6, OSBP
Complex 03357: ALDH4A1, GOT2, MSRA, ME3
Complex 03360: TMEM150A, ACOX3
Complex 03361: TRAF3IP3, STRIP2
Complex 03368: F8A1;F8A2;F8A3, RAB30, HTT
Complex 03371: EFNB3, MPP7
Complex 03373: FHIP1A, HOOK1, HOOK3, AKTIP, HOOK2, NAB1
Complex 03378: TSPAN17, TM2D1, TMT1A
Complex 03380: SERPINB11, ZNG1C
Complex 03381: CDKL1, CDKL4
Complex 03384: NEDD8, RIDA, GCK
Complex 03385: THAP11, HCFC1
Complex 03386: TNFRSF13B, ZNF646, ZNF579, FIZ1
Complex 03387: TMEM33, ABCC1
Complex 03389: RALGAPA2, RALGAPA1, NKIRAS2, RALGAPB, CARD10, GFOD2, GFOD1
Complex 03390: EIF2S3, PCBP1, FRK, CSK, MET
Complex 03398: HSPH1, TUSC2, UBE2M, NAE1, UBA3, ERH
Complex 03400: HSD17B10, ACSL5, NOVA1, NOVA2, HADH
Complex 03408: TNPO3, RSRP1
Complex 03409: RAP1GDS1, DIRAS2, OSBPL2, DIRAS1, RAP1A
Complex 03414: TRIP11, CENPE, BFSP1, BFSP2, NEK2